Complex: SREBP-SCAP-INSIG sequestering complex, INSIG1-SREBF2 variant
Organism: Homo sapiens
Complex Portal accession: CPX-25747

When the cell is enriched with cholesterol, the SCAP SREBF2 complex (CPX-25721) is anchored in the endoplasmic reticulum (ER) by formation of the SREBP-SCAP-INSIG complex. The association between SCAP and INSIG requires oxysterols such as 25-hydroxycholesterol or, less favorably, cholesterol Under conditions of low sterols, INSIG-SCAP disassociate and the SREBP-SCAP complex is translocated by COPII (CPX-2360)-coated vesicles from the ER to the Golgi where SREBF2 is proteolytically cleaved and freed from the membrane to activate the transcription of genes involved in cholesterol biosynthesis. INSIG1 is transcriptionally regulated by SREBPs and is abundant in cells.

Properties: The N terminus of SCAP contains eight transmembrane helices connected by four small hydrophilic loops and three large loops. Helices 2-6 form a sterol-sensing domain. S4 (345-365) is comprised of two half helices which accomodates sterol binding. The sterol then stabilizes the unwound conformation of SCAP-S4 that enables INSIG binding. Loop 1 and loop 7 interact with each other in the absence of oxysterol but separate when this binds. The conformation of SCAP in the presence of oxysterols prevents the 'MELADL' motif (447-452) from being recognized by COPII vesicles for trafficking to the Golgi.

Gene Ontology: regulation of transcription by RNA polymerase II (GO:0006357); cholesterol metabolic process (GO:0008203); protein sequestering activity (GO:0140311); SREBP-SCAP-Insig complex (GO:0032937); endoplasmic reticulum membrane (GO:0005789)

Components:
- 25-hydroxycholesterol (CHEBI:42977)
- the complex SREBP-SCAP transcription regulator complex, SREBF2 variant (CPX-25721)
- INSIG1 (Insulin-induced gene 1 protein, UniProt O15503)

All protein subunits: INSIG1, SCAP, SREBF2
Evidence: biological system reconstruction evidence based on inference from background scientific knowledge used in manual assertion (ECO:0005547)
References: PMID 12202038, PMID 28841344